# S100A1 (S100 calcium binding protein A1)

Organism: Homo sapiens
Source: CollecTRI2
Regulator class: candidate transcription cofactor
Content: signed links from curated resources and from text mining of abstracts (ExTRI2); counts in brackets are statements of an increase or a decrease

Activated targets (47):
- ABCB1 (ATP binding cassette subfamily B member 1): ExTRI2; PMID 7961124
- ACSL4 (acyl-CoA synthetase long chain family member 4): ExTRI2; PMID 34966478
- AGER (advanced glycosylation end-product specific receptor): ExTRI2 (4 up, 1 down); PMID 19415676, 29444082, 26515415, 18056345, 11007787
- AKT1 (AKT serine/threonine kinase 1): ExTRI2; PMID 24931125, 25395393
- ALDH1A1 (aldehyde dehydrogenase 1 family member A1): ExTRI2; PMID 22417385
- APP (amyloid beta precursor protein): ExTRI2; PMID 16171556
- BAX (BCL2 associated X, apoptosis regulator): ExTRI2; PMID 35177036
- BCL2 (BCL2 apoptosis regulator): ExTRI2; PMID 15492114, 11007787
- BCL2L11 (BCL2 like 11): ExTRI2; PMID 23832115, 17105963
- CA2 (carbonic anhydrase 2): ExTRI2; PMID 16129693
- CAV1 (caveolin 1): ExTRI2 (2 up, 0 down); PMID 19657060
- CXCL8 (C-X-C motif chemokine ligand 8): ExTRI2; PMID 26055798
- CXCR4 (C-X-C motif chemokine receptor 4): ExTRI2; PMID 29515781
- EGR1 (early growth response 1): ExTRI2; PMID 7913204
- FGF23 (fibroblast growth factor 23): ExTRI2 (3 up, 0 down); PMID 26082935
- FOS (Fos proto-oncogene, AP-1 transcription factor subunit): ExTRI2; PMID 7913204
- GFAP (glial fibrillary acidic protein): ExTRI2; PMID 16683912, 19890475, 8898863, 24931125, 9883272
- GIP (gastric inhibitory polypeptide): ExTRI2; PMID 17590699
- GLI1 (GLI family zinc finger 1): ExTRI2; PMID 15539889
- GUCY2D (guanylate cyclase 2D, retinal): ExTRI2; PMID 9305994
- HMOX1 (heme oxygenase 1): ExTRI2; PMID 34966478
- HPGDS (hematopoietic prostaglandin D synthase): ExTRI2; PMID 12968212
- ICAM1 (intercellular adhesion molecule 1): ExTRI2; PMID 24833748
- IDO1 (indoleamine 2,3-dioxygenase 1): ExTRI2 (2 up, 0 down); PMID 21692032, 22243780
- IL18 (interleukin 18): ExTRI2; PMID 4184146
- IL22 (interleukin 22): ExTRI2; PMID 24367046
- ITGAM (integrin subunit alpha M): ExTRI2; PMID 7738161
- LHCGR (luteinizing hormone/choriogonadotropin receptor): ExTRI2; PMID 16551728
- NAP1L1 (nucleosome assembly protein 1 like 1): ExTRI2; PMID 15070408
- NFE2L2 (NFE2 like bZIP transcription factor 2): ExTRI2; PMID 36524376, 34966478
- NOS3 (nitric oxide synthase 3): ExTRI2 (4 up, 1 down); PMID 24244340, 25395393, 24486907, 23048072
- PPARGC1A (PPARG coactivator 1 alpha): ExTRI2; PMID 34688220
- PPP5C (protein phosphatase 5 catalytic subunit): ExTRI2; PMID 25269953
- PTGS2 (prostaglandin-endoperoxide synthase 2): ExTRI2; PMID 34966478
- S100A10 (S100 calcium binding protein A10): ExTRI2; PMID 20962330, 21153724, 9211520
- S100A11 (S100 calcium binding protein A11): ExTRI2; PMID 21153724
- S100A14 (S100 calcium binding protein A14): ExTRI2; PMID 21153724
- S100A4 (S100 calcium binding protein A4): ExTRI2 (3 up, 0 down); PMID 28736360, 19890475, 25152734, 9881667, 18627127, 8824556, 19139886, 11029520
- S100A7 (S100 calcium binding protein A7): ExTRI2; PMID 16288014, 12384771, 25252914
- S100A8 (S100 calcium binding protein A8): ExTRI2 (2 up, 1 down); PMID 16288014, 12384771, 26597884, 25252914, 21153724
- S100A9 (S100 calcium binding protein A9): ExTRI2 (2 up, 1 down); PMID 26597884, 16288014, 12384771, 11169745, 21153724, 25252914
- S100P (S100 calcium binding protein P): ExTRI2; PMID 19890475, 22330678
- SLC25A4 (solute carrier family 25 member 4): ExTRI2; PMID 34688220
- TFAM (transcription factor A, mitochondrial): ExTRI2; PMID 34688220
- TLR4 (toll like receptor 4): ExTRI2; PMID 25880347
- VEGFA (vascular endothelial growth factor A): ExTRI2; PMID 31378707
- YAP1 (Yes1 associated transcriptional regulator): ExTRI2; PMID 29901195

Repressed targets (27):
- ABCG1 (ATP binding cassette subfamily G member 1): ExTRI2 (0 up, 2 down); PMID 24367046
- ACP5 (acid phosphatase 5, tartrate resistant): ExTRI2; PMID 19415676
- BNIP3 (BCL2 interacting protein 3): ExTRI2; PMID 17638890
- CD274 (CD274 molecule): ExTRI2; PMID 37881518
- CS (citrate synthase): ExTRI2 (0 up, 2 down); PMID 14638689
- CX3CR1 (C-X3-C motif chemokine receptor 1): ExTRI2 (1 up, 1 down); PMID 32805279
- DNAH8 (dynein axonemal heavy chain 8): ExTRI2 (1 up, 2 down); PMID 11377420, 7798169
- FAM53B (family with sequence similarity 53 member B): ExTRI2 (0 up, 2 down); PMID 6619843
- FN1 (fibronectin 1): ExTRI2; PMID 25502330
- GAP43 (growth associated protein 43): ExTRI2; PMID 7840634
- GAPDH (glyceraldehyde-3-phosphate dehydrogenase): ExTRI2; PMID 14638689
- GRK2 (G protein-coupled receptor kinase 2): ExTRI2; PMID 16168714
- GSK3B (glycogen synthase kinase 3 beta): ExTRI2; PMID 24931125
- HTR1F (5-hydroxytryptamine receptor 1F): ExTRI2; PMID 26604768
- HTR2B (5-hydroxytryptamine receptor 2B): ExTRI2; PMID 26604768
- HTR3A (5-hydroxytryptamine receptor 3A): ExTRI2; PMID 26604768
- IL10 (interleukin 10): ExTRI2 (1 up, 1 down); PMID 32805279
- LATS1 (large tumor suppressor kinase 1): ExTRI2; PMID 29901195
- MARCKS (myristoylated alanine rich protein kinase C substrate): ExTRI2 (0 up, 3 down); PMID 7840634
- MYH7 (myosin heavy chain 7): ExTRI2; PMID 12619862
- NRGN (neurogranin): ExTRI2; PMID 7840634
- RYR1 (ryanodine receptor 1): ExTRI2 (2 up, 1 down); PMID 20810914, 30101473, 24931125, 18650434, 32499888, 21289290, 27226555, 19651767
- RYR2 (ryanodine receptor 2): ExTRI2 (5 up, 5 down); PMID 31837328, 16236309, 23666671, 26005840, 27226555, 16919727, 32656226
- S100B (S100 calcium binding protein B): ExTRI2 (1 up, 1 down); PMID 12619862, 19890475
- SRSF1 (serine and arginine rich splicing factor 1): ExTRI2; PMID 7543047
- TGFB1 (transforming growth factor beta 1): ExTRI2 (1 up, 1 down); PMID 25502330, 32805279
- TNF (tumor necrosis factor): ExTRI2; PMID 25880347

Targets with no sign in the literature, given a positive sign by the database's default rules (38):
- ANXA2 (annexin A2): ExTRI2; PMID 25760235
- APOB (apolipoprotein B): ExTRI2; PMID 8119937, 1400437, 2606364
- ATP2A2 (ATPase sarcoplasmic/endoplasmic reticulum Ca2+ transporting 2): ExTRI2; PMID 19890475
- CACYBP (calcyclin binding protein): ExTRI2; PMID 20585948, 18171983
- CAPZA1 (capping actin protein of muscle Z-line subunit alpha 1): ExTRI2; PMID 19890475
- CCL16 (C-C motif chemokine ligand 16): ExTRI2; PMID 1657922
- CSF1 (colony stimulating factor 1): ExTRI2; PMID 19415676
- CYP2B6 (cytochrome P450 family 2 subfamily B member 6): ExTRI2; PMID 31924695
- DES (desmin): ExTRI2; PMID 19890475
- FLG2 (filaggrin 2): ExTRI2; PMID 27089454
- GPX4 (glutathione peroxidase 4): ExTRI2; PMID 34966478
- HRNR (hornerin): ExTRI2; PMID 19020553
- HSPB1 (heat shock protein family B (small) member 1): ExTRI2; PMID 25760235
- IFNB1 (interferon beta 1): ExTRI2; PMID 33322098, 35216109
- ME2 (malic enzyme 2): ExTRI2; PMID 19890475
- MIF (macrophage migration inhibitory factor): ExTRI2; PMID 15388650
- MITF (melanocyte inducing transcription factor): ExTRI2; PMID 35016807
- MLANA (melan-A): ExTRI2; PMID 35016807
- MYOD1 (myogenic differentiation 1): ExTRI2; PMID 19890475
- PDE4A (phosphodiesterase 4A): ExTRI2; PMID 9535895
- RN7SL1 (RNA component of signal recognition particle 7SL1): ExTRI2; PMID 2323574
- S100A12 (S100 calcium binding protein A12): ExTRI2; PMID 20189650
- S100A6 (S100 calcium binding protein A6): ExTRI2; PMID 9519412, 8449996
- S100A7A (S100 calcium binding protein A7A): ExTRI2; PMID 36235175, 36982421
- SFN (stratifin): ExTRI2; PMID 25760235
- SP6 (Sp6 transcription factor): ExTRI2; PMID 3670307
- TCHHL1 (trichohyalin like 1): ExTRI2; PMID 21614011
- TLX2 (T cell leukemia homeobox 2): ExTRI2; PMID 17446476
- TNFRSF11B (TNF receptor superfamily member 11b): ExTRI2; PMID 19415676
- TP53 (tumor protein p53): ExTRI2; PMID 19890475
- TRPC6 (transient receptor potential cation channel subfamily C member 6): ExTRI2; PMID 23671622
- TRPM1 (transient receptor potential cation channel subfamily M member 1): ExTRI2; PMID 27435061
- TRPM3 (transient receptor potential cation channel subfamily M member 3): ExTRI2; PMID 22451665, 22989896
- TRPM4 (transient receptor potential cation channel subfamily M member 4): ExTRI2; PMID 29240297, 32560560
- TRPM5 (transient receptor potential cation channel subfamily M member 5): ExTRI2; PMID 35225608
- TRPM6 (transient receptor potential cation channel subfamily M member 6): ExTRI2; PMID 31505788
- TRPV1 (transient receptor potential cation channel subfamily V member 1): ExTRI2; PMID 25543978
- TTN (titin): ExTRI2; PMID 19890475, 32656226
